Organism: Homo sapiens
Source: CollecTRI
Content: signed transcription factor to target gene interactions collected from curated and text-mined resources

Activated targets (7):
- IGFBP3 (insulin like growth factor binding protein 3): TRRUST; PMID 12200149
- ICAM1 (intercellular adhesion molecule 1): TRRUST; PMID 12490396
- BIRC3 (baculoviral IAP repeat containing 3): TRRUST; PMID 17000776
- GRIN2B (glutamate ionotropic receptor NMDA type subunit 2B): TRRUST; PMID 19081374
- COL1A2 (collagen type I alpha 2 chain): TRRUST; PMID 16464847, 24058639
- BCL2A1 (BCL2 related protein A1): TRRUST; PMID 17000776
- PTGS2 (prostaglandin-endoperoxide synthase 2): TRRUST; PMID 17395887

Repressed targets (76):
- ABCB1 (ATP binding cassette subfamily B member 1): SIGNOR, TRRUST; PMID 19435809, 20037778
- ADAM10 (ADAM metallopeptidase domain 10): GOA; PMID 30599067
- ALOX15 (arachidonate 15-lipoxygenase): TRRUST (sign from the factor's usual mode); PMID 19198625
- APOC3 (apolipoprotein C3): TRRUST (sign from the factor's usual mode); PMID 20516075
- AR (androgen receptor): TRRUST (sign from the factor's usual mode); PMID 11971970
- BAMBI (BMP and activin membrane bound inhibitor): TRRUST; PMID 24448807
- BIRC5 (baculoviral IAP repeat containing 5): TRRUST (sign from the factor's usual mode); PMID 17124180
- BRCA2 (BRCA2 DNA repair associated): TRRUST; PMID 18765668
- CCND1 (cyclin D1): TRRUST (sign from the factor's usual mode); PMID 20049841, 20821348
- CCND2 (cyclin D2): TRRUST; PMID 11511535
- CD1D (CD1d molecule): TRRUST; PMID 22419072
- CD44 (CD44 molecule (IN blood group)): TRRUST; PMID 18372343
- CD82 (CD82 molecule): TRRUST; PMID 19182791
- CDH1 (cadherin 1): TRRUST; PMID 18794357, 19182791, 20580679, 21184735, 21685935, 24424621
- CDKN1A (cyclin dependent kinase inhibitor 1A): TRRUST; PMID 12665570, 15130752, 16287849, 17172847, 18210215, 19182791
- CDKN2A (cyclin dependent kinase inhibitor 2A): TRRUST (sign from the factor's usual mode); PMID 23455154
- CEBPA (CCAAT enhancer binding protein alpha): SIGNOR, TFactS; PMID 16431920
- CLDN7 (claudin 7): SIGNOR, TRRUST (sign from the factor's usual mode); PMID 19277896
- CXCL8 (C-X-C motif chemokine ligand 8): TRRUST (sign from the factor's usual mode); PMID 11564889
- CYP3A4 (cytochrome P450 family 3 subfamily A member 4): TRRUST (sign from the factor's usual mode); PMID 21996064
- DEFB1 (defensin beta 1): TRRUST (sign from the factor's usual mode); PMID 23185513
- DNMT1 (DNA methyltransferase 1): SIGNOR, TRRUST; PMID 23242655
- E2F1 (E2F transcription factor 1): TRRUST; PMID 9724731
- EGFR (epidermal growth factor receptor): TRRUST; PMID 22025675
- EGR1 (early growth response 1): SIGNOR, TRRUST; PMID 21983014
- EHMT2 (euchromatic histone lysine methyltransferase 2): IntAct (sign from the factor's usual mode); PMID 26028330
- EIF2AK1 (eukaryotic translation initiation factor 2 alpha kinase 1): TRRUST; PMID 19133234
- EPCAM (epithelial cell adhesion molecule): TRRUST (sign from the factor's usual mode); PMID 20940408
- ESR1 (estrogen receptor 1): SIGNOR, TRRUST; PMID 18316616, 20101232, 21655924, 23242655
- FOS (Fos proto-oncogene, AP-1 transcription factor subunit): TRRUST; PMID 17056544
- FSHR (follicle stimulating hormone receptor): SIGNOR; PMID 23086931
- GAD1 (glutamate decarboxylase 1): SIGNOR, TRRUST; PMID 19029285
- HES1 (hes family bHLH transcription factor 1): SIGNOR; PMID 18762022
- HLA-DRA (major histocompatibility complex, class II, DR alpha): TRRUST; PMID 11533238
- HMGCS1 (3-hydroxy-3-methylglutaryl-CoA synthase 1): TRRUST (sign from the factor's usual mode); PMID 12626711
- HSPA5 (heat shock protein family A (Hsp70) member 5): SIGNOR, TRRUST; PMID 19417144
- IL2 (interleukin 2): TRRUST; PMID 17056544
- KLF4 (KLF transcription factor 4): TRRUST; PMID 15051827
- KLK3 (kallikrein related peptidase 3): SIGNOR; PMID 11994312
- MGMT (O-6-methylguanine-DNA methyltransferase): TRRUST (sign from the factor's usual mode); PMID 18555750
- MICA (MHC class I polypeptide-related sequence A): TRRUST (sign from the factor's usual mode); PMID 17625602
- MICB (MHC class I polypeptide-related sequence B): TRRUST (sign from the factor's usual mode); PMID 17625602
- MME (membrane metalloendopeptidase): GOA (sign from the factor's usual mode); PMID 19057576
- MMP28 (matrix metallopeptidase 28): TRRUST; PMID 20144149
- MMP9 (matrix metallopeptidase 9): TRRUST; PMID 22879913
- MTA3 (metastasis associated 1 family member 3): IntAct (sign from the factor's usual mode); PMID 26028330
- NFKB1 (nuclear factor kappa B subunit 1): TRRUST (sign from the factor's usual mode); PMID 24448807
- NOS3 (nitric oxide synthase 3): TRRUST (sign from the factor's usual mode); PMID 22848708
- PCNA (proliferating cell nuclear antigen): TRRUST; PMID 18691180, 9650586
- PHB1 (prohibitin 1): TRRUST; PMID 21152868
- POU5F1 (POU class 5 homeobox 1): TRRUST (sign from the factor's usual mode); PMID 22867868
- PSIP1 (PC4 and SRSF1 interacting protein 1): TRRUST (sign from the factor's usual mode); PMID 23386123
- RARB (retinoic acid receptor beta): TRRUST; PMID 14731134
- RECK (reversion inducing cysteine rich protein with kazal motifs): TRRUST (sign from the factor's usual mode); PMID 16377629, 20442303
- RECQL4 (RecQ like helicase 4): TRRUST; PMID 15674334
- RELN (reelin): SIGNOR, TRRUST; PMID 19029285
- RGS10 (regulator of G protein signaling 10): TRRUST (sign from the factor's usual mode); PMID 24475290
- RHOB (ras homolog family member B): TRRUST; PMID 13679859
- RUNX3 (RUNX family transcription factor 3): TRRUST (sign from the factor's usual mode); PMID 18430739, 18850007, 22274925
- SERPINB5 (serpin family B member 5): GOA, SIGNOR, TRRUST; PMID 10709100, 18247378, 23770133
- SFRP1 (secreted frizzled related protein 1): TRRUST (sign from the factor's usual mode); PMID 23770846
- SMAD7 (SMAD family member 7): TRRUST (sign from the factor's usual mode); PMID 24369345
- SNAI2 (snail family transcriptional repressor 2): SIGNOR, TRRUST; PMID 18588516
- SP1 (Sp1 transcription factor): TRRUST; PMID 21636851
- SPP1 (secreted phosphoprotein 1): TRRUST; PMID 20609221, 22422937
- STAR (steroidogenic acute regulatory protein): NTNU curated (sign from the factor's usual mode); PMID 17702849
- STAT3 (signal transducer and activator of transcription 3): TRRUST (sign from the factor's usual mode); PMID 18611949
- TERT (telomerase reverse transcriptase): TRRUST (sign from the factor's usual mode); PMID 19587703
- TFF1 (trefoil factor 1): TRRUST; PMID 19581286
- TJP1 (tight junction protein 1): TRRUST; PMID 20580679
- TNFRSF10A (TNF receptor superfamily member 10a): TRRUST (sign from the factor's usual mode); PMID 18408217
- TP53 (tumor protein p53): TRRUST; PMID 15130752
- TXNIP (thioredoxin interacting protein): TRRUST; PMID 19351825
- UBE2D3 (ubiquitin conjugating enzyme E2 D3): SIGNOR; PMID 21044962
- VDR (vitamin D receptor): SIGNOR; PMID 18485278
- VEGFC (vascular endothelial growth factor C): GOA; PMID 18974119

Transcription factor: HDAC1 (histone deacetylase 1)
